MNXR167881: reaction in the MetaNetX namespace

Reaction: 2 (9Z)-octadecenoate + sn-glycerol 3-phosphocholine + 2 H(+) = 1,2-di-(9Z-octadecenoyl)-sn-glycero-3-phosphocholine + 2 H2O
Mass and charge balanced.
Compounds:
- (9Z)-octadecenoate (MNXM1364393; chebi:30823), C18H33O2, charge -1, SMILES CCCCCCCC/C=C\CCCCCCCC(=O)[O-]
- sn-glycerol 3-phosphocholine (MNXM1369256; chebi:16870), C8H20NO6P, charge 0, SMILES C[N+](C)(C)CCOP(=O)([O-])OC[C@H](O)CO
- H(+) (MNXM1; mnx:PROTON), H, charge 1, SMILES [H+]
- 1,2-di-(9Z-octadecenoyl)-sn-glycero-3-phosphocholine (MNXM1364449; chebi:74669), C44H84NO8P, charge 0, SMILES CCCCCCCC/C=C\CCCCCCCC(=O)OC[C@H](COP(=O)([O-])OCC[N+](C)(C)C)OC(=O)CCCCCCC/C=C\CCCCCCCC
- H2O (WATER; mnx:WATER), H2O, charge 0, SMILES [H]O[H]

The same reaction in each source database:
- Rhea 40835: 1,2-di-(9Z-octadecenoyl)-sn-glycero-3-phosphocholine + 2 H2O = sn-glycerol 3-phosphocholine + 2 (9Z)-octadecenoate + 2 H(+)
